MNXR134069: reaction in the MetaNetX namespace

Reaction: p-Nitrophenylthymidine phosphate (MNXM168808) + H2O (WATER) = dTMP (MNXM257) + 4-nitrophenol (MNXM526)
Not balanced or not checked.
Compounds:
- p-Nitrophenylthymidine phosphate (MNXM168808; sabiorkM:24738)
- H2O (WATER; mnx:WATER), H2O, charge 0, SMILES [H]O[H]
- dTMP (MNXM257; chebi:63528), C10H13N2O8P, charge -2, SMILES CC1=CN([C@H]2C[C@H](O)[C@@H](COP(=O)([O-])[O-])O2)C(=O)NC1=O
- 4-nitrophenol (MNXM526; chebi:57917), C6H4NO3, charge -1, SMILES O=[N+]([O-])C1=CC=C([O-])C=C1
EC numbers: 3.1.3.1 (alkaline phosphatase); 3.1.4.1 (phosphodiesterase I); 3.1.4.39 (alkylglycerophosphoethanolamine phosphodiesterase); 3.6.1.9 (nucleotide diphosphatase)

The same reaction in each source database:
- SABIO-RK 9864: H2O + p-Nitrophenylthymidine phosphate = dTMP + p-Nitrophenol
